# Histone acetyltransferase B
Organism: Saccharomyces cerevisiae S288C
Complex Portal accession: CPX-1682
Also called: HAT-B

Acetylates Lys-12 and Lys-5 of non-chromatin-bound histone H4, an essential step in the regulation of chromatin activity and of telomeric silencing.

Gene Ontology: subtelomeric heterochromatin assembly (GO:0031509); nucleus (GO:0005634); histone acetyltransferase complex (GO:0000123); histone acetyltransferase activity (GO:0004402)

Components:
1. HAT2 (Histone acetyltransferase type B subunit 2, UniProt P39984)
2. HAT1 (Histone acetyltransferase type B catalytic subunit, UniProt Q12341)
3. HIF1 (HAT1-interacting factor 1, UniProt Q12373)

EC: 2.3.1.48
Rhea reactions: RHEA:45948
Evidence: biological system reconstruction evidence based on inference from background scientific knowledge used in manual assertion (ECO:0005547)